Regulated entity: TRIM24
Type: protein
Organism: Homo sapiens
Identifier: O15164
Protein name: Transcription intermediary factor 1-alpha

Curated causal relations that act on it:
- Ub:E2 (complex: E2 conjugating enzyme, Ubiquitin) up-regulates the activity of TRIM24 by ubiquitination.
  Evidence (PMID 34199813; Homo sapiens): The ubiquitination process is mediated sequentially by three classes of enzymes consisting of a Ub-activating enzyme E1, a Ub-conjugating enzyme E2, and a Ub ligase E3. Ub is first activated by E1 in an adenosine 5′-triphosphate (ATP)-dependent manner t
- SPOP (Speckle-type POZ protein) destabilizes TRIM24 by binding.
  Evidence (PMID 25278611; Homo sapiens, HEK-293 cell): Here, we analyzed changes in the ubiquitin landscape induced by prostate cancer-associated mutations of SPOP, an E3 ubiquitin ligase substrate-binding protein. SPOP mutants impaired ubiquitylation of a subset of proteins in a dominant-negative fashion. Of these, DEK and TRIM24 emerged as effector substrates consistently up-regulated by SPOP mutants. Up-regulation of DEK, TRIM24 and NCOA3 is a feature of prostate cancer SPOP mutations.